Pathway figure: Proposed model for the cross-talk between HGF/c-Met and SphK1/S1P/Spns2/S1P1 signaling axis in HGF-mediated lamellipodia formation
Paper: Sphingolipids Signaling in Lamellipodia Formation and Enhancement of Endothelial Barrier Function. Panfeng Fu, et al. Curr Top Membr. 2018;82:1-31. PMC6383653, F4
Candidate Homo sapiens genes, from OCR of the figure and alias matching: HGF, RAC1, SPNS2

Caption: Proposed model for the cross-talk between HGF/c-Met and SphK1/S1P/Spns2/S1P1 signaling axis in HGF-mediated lamellipodia formation. HGF activates its receptor c-Met, which initiates phosphorylation of Erk and Akt kinase. Activation of Erk by HGF stimulates SPHK1 phosphorylation, which in turn converts sphingosine into S1P. HGF-mediated activation of PI3K/Akt pathway phosphorylates S1P transporter, Spns2, which facilitates efflux of intracellular S1P to extracellular milieu. The secreted S1P binds to its receptor S1P1 to initiate downstream pathways mediating lamellipodia formation of lung endothelial cells.
